Organism: Homo sapiens

Regulation collected from pathway and interaction resources:
Binding partners, no direction known: IDH3B [HINT, HPRD, SPIKE; PMID 31515270, 33349631, 33961781, 36375638, 10601238, 16713569]; IDH3G [HINT, HPRD, IntAct; PMID 14555658, 28098230, 29453450, 32277159, 33349631, 33961781, 36375638, 10677231]

Intercellular roles and location: extracellular, intracellular

Target: IDH3A
Identifier: P50213
Protein name: Isocitrate dehydrogenase [NAD] subunit alpha, mitochondrial